rac1 cell motility signaling pathway

Organism: Homo sapiens
Source: BioCarta (as imported by the Pathway Interaction Database) rac1pathway

Outcomes:
- actin filament organization: activators (+): WAVE (WASF1) {active}
- actin filament organization: activators (+): ARFIP2 {active}
- actin filament depolymerization: activators (+): CFL1
- negative regulation of phosphorylation: activators (+): MLC2v (MYL2) {active}
- phosphatidic acid metabolic process: activators (+): phospholipase d (PLD1) {active}

Steps (the source gives no order; links and order are inferred where one step's product is used by another):

Step 1.
Equation: PI3K -> PI3K {active}
Enzyme or catalyst: PDGF R (PDGFRA)
Where:
  PI3K = complex of PI3K regulatory subunit polypeptide 1 (PIK3R1), phosphatidylinositol-4,5-bisphosphate 3-kinase (PIK3CA)
  PI3K {active} = complex of PI3K regulatory subunit polypeptide 1 (PIK3R1), phosphatidylinositol-4,5-bisphosphate 3-kinase (PIK3CA)
Leads to: step 2

Step 2.
Equation: PIP2 -> PIP3
Enzyme or catalyst: PI3K {active}
Leads to: step 3

Step 3.
Equation: IGSF4 (CADM1) -> IGSF4 (CADM1) {active}
Enzyme or catalyst: PIP3
Leads to: step 4

Step 4.
Equation: RAC1 -> RAC1 {active}
Enzyme or catalyst: IGSF4 (CADM1) {active}
Leads to: step 5, step 7, step 12, step 9, step 13, step 17, step 15, step 16, actin filament organization

Step 5.
Equation: RAC1 {active} -> RAC1
Enzyme or catalyst: GAP
Where:
  GAP = any of ARHGAP6, ARAP1, n-CHIMERIN (CHN1), p67phox (NCF2), ARFGAP3, ARFGAP1, ARAP2, DDEF1 (ASAP1), ARHGAP1, ARHGAP4, DDEF2 (ASAP2), RALBP1, ARHGAP5
Leads to: step 4, step 6

Step 6.
Equation: RAC1 + guanosine 5`-triphosphate -> RAC1 {active} + nucleoside diphosphate
Enzyme or catalyst: Rho GEFs
Where:
  Rho GEFs = any of ARHGEF1, TRIO, Vav (VAV1), ARHGEF5, TIAH-1, ARHGEF11 (CACNA1A)
Leads to: step 5, step 7, step 12, step 9, step 13, step 17, step 15, step 16, actin filament organization

Step 7.
Equation: P35/CDK5 -> P35/CDK5 {active}
Enzyme or catalyst: RAC1 {active}
Where:
  P35/CDK5 = complex of P35 (CDK5R1), CDK5
  P35/CDK5 {active} = complex of P35 (CDK5R1), CDK5
Leads to: step 8

Step 8.
Equation: PAK1 {active} -> PAK1
Enzyme or catalyst: P35/CDK5 {active}
Leads to: step 9

Step 9.
Equation: PAK1 -> PAK1 {active}
Enzyme or catalyst: RAC1 {active}
Leads to: step 8, step 10

Step 10.
Equation: LIM KINASE (LIMK1) -> LIM KINASE (LIMK1) {active}
Enzyme or catalyst: PAK1 {active}
Leads to: step 11

Step 11.
Equation: CFL1 -> CFL1 {inactive}
Negative regulators: LIM KINASE (LIMK1) {active}

Step 12.
Equation: ARFIP2 -> ARFIP2 {active}
Enzyme or catalyst: RAC1 {active}
Leads to: actin filament organization

Step 13.
Equation: p70S6K (RPS6KB1) -> p70S6K (RPS6KB1) {active}
Enzyme or catalyst: RAC1 {active}
Leads to: step 14

Step 14. Gene expression
Activators (+): p70S6K (RPS6KB1) {active}

Step 15.
Equation: WAVE (WASF1) -> WAVE (WASF1) {active}
Enzyme or catalyst: RAC1 {active}
Leads to: actin filament organization

Step 16.
Equation: phospholipase d (PLD1) -> phospholipase d (PLD1) {active}
Enzyme or catalyst: RAC1 {active}
Leads to: phosphatidic acid metabolic process

Step 17.
Equation: MEKK1 (MAP3K1) -> MEKK1 (MAP3K1) {active}
Enzyme or catalyst: RAC1 {active}

Step 18.
Equation: MLC2v (MYL2) -> MLC2v (MYL2) {active}
Enzyme or catalyst: smooth-muscle-myosin-light-chain kinase (MYLK)
Leads to: step 19, actin filament organization, negative regulation of phosphorylation

Step 19.
Equation: MLC2v (MYL2) {active} -> MLC2v (MYL2)
Enzyme or catalyst: MLCP (PPP1R12B) [cytoplasm]
Leads to: step 18

Participating genes (36): ARAP1, ARAP2, ARFGAP1, ARFGAP3, ARFIP2, ARHGAP1, ARHGAP4, ARHGAP5, ARHGAP6, ARHGEF1, ARHGEF5, ASAP1, ASAP2, CACNA1A, CADM1, CDK5, CDK5R1, CFL1, CHN1, LIMK1, MAP3K1, MYL2, MYLK, NCF2, PAK1, PDGFRA, PIK3CA, PIK3R1, PLD1, PPP1R12B, RAC1, RALBP1, RPS6KB1, TRIO, VAV1, WASF1